Kinetic measurements of one enzymatic reaction
Mycobacterium smegmatis: acetoacetyl-CoA reductase (EC 1.1.1.36), mabA (P71534). Source: Structural rearrangements occurring upon cofactor binding in the Mycobacterium smegmatis β-ketoacyl-acyl carrier protein reductase MabA (PMID 29717709).
  - forward direction; recombinant; 25 °C; concentration(unknown compound) 1e-07 to 2.5e-07 M, concentration(NADPH) 0.001 M, concentration(3-Oxooctanoyl-CoA) 0 to 0.002 M, kcat 5.72 s^-1, Km(3-Oxooctanoyl-CoA) 0.0006 ± 0.00012 M

Reaction: H+ + NADPH + 3-Oxooctanoyl-CoA <-> NADP+ + (R)-3-Hydroxyoctanoyl-CoA (SABIO-RK)